Target: BGLAP
Organism: Homo sapiens
Identifier: P02818
Protein name: Osteocalcin

Regulation collected from pathway and interaction resources:
GGCX (Vitamin K-dependent gamma-carboxylase) activates BGLAP [HPRD, SIGNOR; PMID 10393081, 31226734]
CTSB (Cathepsin B) inhibits BGLAP [HPRD, HPRD-phos, SIGNOR; PMID 9076588]
CTSD (Cathepsin D) inhibits BGLAP [HPRD, HPRD-phos, SIGNOR; PMID 9076588]
CTSH (Pro-cathepsin H) inhibits BGLAP [HPRD, HPRD-phos, SIGNOR; PMID 9076588]
CTSL (Procathepsin L) inhibits BGLAP [SIGNOR; PMID 9076588]
CTSS (Cathepsin S) inhibits BGLAP [HPRD, HPRD-phos, SIGNOR; PMID 9076588]
Signalling regulators without a cited paper, each activates BGLAP: ATF4, FGF2, FGFR1, FGFR2, FGFR3, FGFR4, FOSL2, HES1, RB1, RUNX2, TBP [Wang]
Signalling regulators without a cited paper, each inhibits BGLAP: NR3C1 [Wang]
RUNX2 (Runt-related transcription factor 2) induces transcription of BGLAP [ExTRI, NTNU.Curated, SIGNOR, TFactS, DoRothEA confidence D; PMID 10088730, 10440929, 10660618, 10759426, 11331591, 11668178, 11681994, 11882458, 11893738, 12110689, 12151083, 12270142, 12403780, 12529404, 12551949, 12697832, 12704187, 12933820, 12952188, 15131132, 15225783, 15292260, 15456860, 15456894, 15713650, 16000305, 16267835, 16613847, 16720721, 16772287, 17117476, 17352650, 17439944, 17707335, 18171674, 18287524, 18321663, 18821584, 19051235, 19324883, 19339281, 19419310, 19594294, 20116374, 20578243, 21147283, 21308732, 21471200, 22493443, 23326237, 24389415, 9182762, 9804819, 9812998]
VDR (Vitamin D3 receptor) induces transcription of BGLAP [ExTRI, GEREDB, NTNU.Curated, TFactS, TRRUST, DoRothEA confidence A; PMID 10677586, 11278818, 11891855, 12697832, 1353882, 15225783, 15299011, 15456860, 1664043, 17218095, 17786964, 20227497, 2175914, 21964930, 22405968, 7705332, 7981122, 8014199, 8076631, 8119880, 8382695, 8920918, 8990171, 9257196]
ATF4 (Cyclic AMP-dependent transcription factor ATF-4) induces transcription of BGLAP [ExTRI, NTNU.Curated, TRRUST, DoRothEA confidence D; PMID 15377660, 15911876, 16000305, 18171674, 18187540, 18460422, 19016261, 19232401, 19726676, 21866569, 23463631, 24375853]
FOSB+JUN complex induces transcription of BGLAP [ExTRI, GEREDB, NTNU.Curated; PMID 10804019, 15831452, 17308994, 1749528, 2124710, 8076631, 8281940, 8612540, 8828501, 9257196, 9610372]
FOSB+JUNB complex induces transcription of BGLAP [ExTRI, GEREDB, NTNU.Curated; PMID 10804019, 15831452, 17308994, 1749528, 2124710, 8076631, 8281940, 8612540, 8828501, 9257196, 9610372]
FOSB+JUND complex induces transcription of BGLAP [ExTRI, GEREDB, NTNU.Curated; PMID 10804019, 15831452, 17308994, 1749528, 2124710, 8076631, 8281940, 8612540, 8828501, 9257196, 9610372]
FOSL1+JUN complex induces transcription of BGLAP [ExTRI, GEREDB, NTNU.Curated; PMID 10804019, 15831452, 17308994, 1749528, 2124710, 8076631, 8281940, 8612540, 8828501, 9257196, 9610372]
FOSL1+JUNB complex induces transcription of BGLAP [ExTRI, GEREDB, NTNU.Curated; PMID 10804019, 15831452, 17308994, 1749528, 2124710, 8076631, 8281940, 8612540, 8828501, 9257196, 9610372]
FOSL1+JUND complex induces transcription of BGLAP [ExTRI, GEREDB, NTNU.Curated; PMID 10804019, 15831452, 17308994, 1749528, 2124710, 8076631, 8281940, 8612540, 8828501, 9257196, 9610372]
FOSL2+JUN complex induces transcription of BGLAP [ExTRI, GEREDB, NTNU.Curated; PMID 10804019, 15831452, 17308994, 1749528, 2124710, 8076631, 8281940, 8612540, 8828501, 9257196, 9610372]
FOSL2+JUNB complex induces transcription of BGLAP [ExTRI, GEREDB, NTNU.Curated; PMID 10804019, 15831452, 17308994, 1749528, 2124710, 8076631, 8281940, 8612540, 8828501, 9257196, 9610372]
FOSL2+JUND complex induces transcription of BGLAP [ExTRI, GEREDB, NTNU.Curated; PMID 10804019, 15831452, 17308994, 1749528, 2124710, 8076631, 8281940, 8612540, 8828501, 9257196, 9610372]
FOS+JUN complex induces transcription of BGLAP [ExTRI, GEREDB, NTNU.Curated; PMID 10804019, 15831452, 17308994, 1749528, 2124710, 8076631, 8281940, 8612540, 8828501, 9257196, 9610372]
FOS+JUNB complex induces transcription of BGLAP [ExTRI, GEREDB, NTNU.Curated; PMID 10804019, 15831452, 17308994, 1749528, 2124710, 8076631, 8281940, 8612540, 8828501, 9257196, 9610372]
FOS+JUND complex induces transcription of BGLAP [ExTRI, GEREDB, NTNU.Curated; PMID 10804019, 15831452, 17308994, 1749528, 2124710, 8076631, 8281940, 8612540, 8828501, 9257196, 9610372]
JUN complex induces transcription of BGLAP [ExTRI, GEREDB, NTNU.Curated; PMID 10804019, 15831452, 17308994, 1749528, 2124710, 8076631, 8281940, 8612540, 8828501, 9257196, 9610372]
JUNB complex induces transcription of BGLAP [ExTRI, GEREDB, NTNU.Curated; PMID 10804019, 15831452, 17308994, 1749528, 2124710, 8076631, 8281940, 8612540, 8828501, 9257196, 9610372]
JUNB+JUND complex induces transcription of BGLAP [ExTRI, GEREDB, NTNU.Curated; PMID 10804019, 15831452, 17308994, 1749528, 2124710, 8076631, 8281940, 8612540, 8828501, 9257196, 9610372]
JUND complex induces transcription of BGLAP [ExTRI, GEREDB, NTNU.Curated; PMID 10804019, 15831452, 17308994, 1749528, 2124710, 8076631, 8281940, 8612540, 8828501, 9257196, 9610372]
JUN+JUNB complex induces transcription of BGLAP [ExTRI, GEREDB, NTNU.Curated; PMID 10804019, 15831452, 17308994, 1749528, 2124710, 8076631, 8281940, 8612540, 8828501, 9257196, 9610372]
JUN+JUND complex induces transcription of BGLAP [ExTRI, GEREDB, NTNU.Curated; PMID 10804019, 15831452, 17308994, 1749528, 2124710, 8076631, 8281940, 8612540, 8828501, 9257196, 9610372]
MSX2 (Homeobox protein MSX-2) represses transcription of BGLAP [ExTRI, NTNU.Curated, TRRUST, DoRothEA confidence D; PMID 10569470, 12145306, 15131132, 15456894, 7877617, 9256341, 9265625, 9368026, 9819228]
SP7 (Transcription factor Sp7) induces transcription of BGLAP [ExTRI, GEREDB, NTNU.Curated, SIGNOR; PMID 11792318, 17206379, 18703512, 21597276, 21820092, 22110141, 22396760, 22807088, 24025680]
CEBPB (CCAAT/enhancer-binding protein beta) induces transcription of BGLAP [ExTRI, NTNU.Curated; PMID 11668178, 15713650, 16720721, 16772287, 18843047]
DLX5 (Homeobox protein DLX-5) induces transcription of BGLAP [ExTRI, NTNU.Curated; PMID 10788516, 15456894, 23379639, 9328350, 9819228]
FOS (Protein c-Fos) represses transcription of BGLAP [ExTRI, GEREDB, NTNU.Curated; PMID 10804019, 1749528, 2124710, 8828501, 9610372]
NR3C1 (Glucocorticoid receptor) represses transcription of BGLAP [DoRothEA-A, ExTRI, HTRI, HTRIdb, NTNU.Curated, TRRUST, DoRothEA confidence A; PMID 2038339, 8213259, 8218210, 9303434, 9388207]
TP53 (Cellular tumor antigen p53) induces transcription of BGLAP [ExTRI, GEREDB, TRRUST, DoRothEA confidence D; PMID 10953326, 21964930, 22405968, 8280378, 9436028]
JUN (Transcription factor Jun) induces transcription of BGLAP [ExTRI, NTNU.Curated; PMID 15831452, 17308994, 2124710, 9257196]
LEF1 (Lymphoid enhancer-binding factor 1) represses transcription of BGLAP [ExTRI, GEREDB, NTNU.Curated, Pavlidis2021; PMID 12551949, 16267835, 19650108, 21270130]
HNF4A (Hepatocyte nuclear factor 4-alpha) induces transcription of BGLAP [ExTRI, NTNU.Curated; PMID 19463978, 24291646, 8055923]
NR0B2 (Nuclear receptor subfamily 0 group B member 2) represses transcription of BGLAP [ExTRI, NTNU.Curated; PMID 19594294, 21147283, 24389415]
CEBPD (CCAAT/enhancer-binding protein delta) induces transcription of BGLAP [ExTRI, GEREDB, NTNU.Curated; PMID 11668178, 16720721]
ESRRA (Steroid hormone receptor ERR1) induces transcription of BGLAP [ExTRI, NTNU.Curated; PMID 20417614, 23788330]
HDAC3 (Histone deacetylase 3) represses transcription of BGLAP [NTNU.Curated; PMID 15292260, 18321663]
ID1 (DNA-binding protein inhibitor ID-1) represses transcription of BGLAP [ExTRI, NTNU.Curated; PMID 18287524, 8045940]
NR4A2 (Nuclear receptor subfamily 4 group A member 2) induces transcription of BGLAP [ExTRI, NTNU.Curated, TFactS; PMID 16741951, 16765661]
RXRA (Retinoic acid receptor RXR-alpha) induces transcription of BGLAP [ExTRI, NTNU.Curated; PMID 10677586, 7705332]
SMAD3 (SMAD family member 3) induces transcription of BGLAP [DoRothEA-A, ExTRI, HTRI, HTRIdb, NTNU.Curated, TFactS, TRRUST, DoRothEA confidence A; PMID 11278818, 11331591]
SREBF1 (Sterol regulatory element-binding protein 1) induces transcription of BGLAP [ExTRI, NTNU.Curated; PMID 9121491, 9138075]
USF1 (Upstream stimulatory factor 1) induces transcription of BGLAP [ExTRI, NTNU.Curated; PMID 7744068, 8055923]
YY1 (Transcriptional repressor protein YY1) represses transcription of BGLAP [ExTRI, GEREDB, NTNU.Curated; PMID 10804019, 8990171]
ATF6 (Cyclic AMP-dependent transcription factor ATF-6 alpha) induces transcription of BGLAP [ExTRI, TRRUST, DoRothEA confidence D; PMID 22102412]
CTNNB1 (Catenin beta-1) represses transcription of BGLAP [NTNU.Curated; PMID 12551949]
DLX3 (Homeobox protein DLX-3) induces transcription of BGLAP [ExTRI, NTNU.Curated; PMID 15456894]
ESRRG (Estrogen-related receptor gamma) represses transcription of BGLAP [ExTRI, GEREDB, NTNU.Curated; PMID 19324883]
ETS2 (Protein C-ets-2) induces transcription of BGLAP [SIGNOR; PMID 11175361]
FOSB (Protein FosB) induces transcription of BGLAP [ExTRI, NTNU.Curated; PMID 8612540]
FOSL2 (Fos-related antigen 2) induces transcription of BGLAP [NTNU.Curated; PMID 8612540]
FOXO1 (Forkhead box protein O1) represses transcription of BGLAP [ExTRI, NTNU.Curated; PMID 21471200]
GLI2 (Transcription activator GLI2) induces transcription of BGLAP [ExTRI, GEREDB, NTNU.Curated; PMID 17442891]
GTF2F1 (General transcription factor IIF subunit 1) induces transcription of BGLAP [TRRUST; PMID 9265625]
ID2 (DNA-binding protein inhibitor ID-2) represses transcription of BGLAP [ExTRI, GEREDB, NTNU.Curated; PMID 18287524]
ID3 (DNA-binding protein inhibitor ID-3) represses transcription of BGLAP [ExTRI, NTNU.Curated; PMID 18287524]
JUNB (Transcription factor JunB) induces transcription of BGLAP [ExTRI, NTNU.Curated; PMID 17308994]
JUND (Transcription factor JunD) induces transcription of BGLAP [ExTRI, HOCOMOCO, KEGG, NTNU.Curated, DoRothEA confidence C; PMID 17308994]
MEF2C (Myocyte-specific enhancer factor 2C) induces transcription of BGLAP [Pavlidis2021; PMID 21652706]
MSX1 (Homeobox protein MSX-1) induces transcription of BGLAP [ExTRI, NTNU.Curated; PMID 7809141]
NFE2L2 (Nuclear factor erythroid 2-related factor 2) represses transcription of BGLAP [ExTRI, NTNU.Curated; PMID 16613847]
NOTCH1 (Neurogenic locus notch homolog protein 1) represses transcription of BGLAP [Pavlidis2021; PMID 16869730]
NR2F2 (COUP transcription factor 2) represses transcription of BGLAP [ExTRI, NTNU.Curated, TFe, DoRothEA confidence A; PMID 22493443]
PAX5 (Paired box protein Pax-5) induces transcription of BGLAP [ExTRI, NTNU.Curated; PMID 22807088]
PBX1 (Pre-B-cell leukemia transcription factor 1) represses transcription of BGLAP [ExTRI, Pavlidis2021; PMID 21597276]
PPARG (Peroxisome proliferator-activated receptor gamma) represses transcription of BGLAP [ExTRI, GEREDB, NTNU.Curated; PMID 12704187]
RARG (Retinoic acid receptor gamma) induces transcription of BGLAP [GEREDB, TRRUST, DoRothEA confidence D; PMID 9113387]
SMAD4 (SMAD family member 4) induces transcription of BGLAP [DoRothEA-A, HTRI, HTRIdb, TFactS, TRRUST, DoRothEA confidence A; PMID 11278818]
TFAP4 (Transcription factor AP-4) induces transcription of BGLAP [NTNU.Curated; PMID 23752226]
TRPS1 (Zinc finger transcription factor Trps1) induces transcription of BGLAP [ExTRI, NTNU.Curated; PMID 19759027]
TWIST1 (Twist-related protein 1) induces transcription of BGLAP [ExTRI, NTNU.Curated; PMID 11342579]
ZEB1 (Zinc finger E-box-binding homeobox 1) represses transcription of BGLAP [ExTRI, GEREDB, NTNU.Curated; PMID 12193549]
Small molecules without a cited paper, each acts on BGLAP: 2733526, 457193, 5746, 5755, 60198 [CancerDrugsDB]
Cleavage at Gly58 by CTSB [HPRD, SIGNOR; PMID 9076588]; CTSS [HPRD, SIGNOR; PMID 9076588]; CTSH [HPRD, SIGNOR; PMID 9076588]; CTSL [SIGNOR; PMID 9076588]
Cleavage at Ala92 by CTSD [HPRD, SIGNOR; PMID 9076588]
Cleavage at Arg94 by CTSH [HPRD; PMID 9076588]
Cleavage at Arg95 by CTSB [HPRD; PMID 9076588]

Intercellular roles and location: ecm, extracellular, intracellular, ligand, secreted
SIGNOR pathways: Vitamin-K cycle